Reaction: PMF [side 1] + Val-Pro-Trp [side 1] = PMF [side 2] + Val-Pro-Trp [side 2]
Mass and charge balanced. Transport between compartments.
Compounds:
- PMF (MNXM01; mnx:PMF), H, charge 1, SMILES [H+]
- Val-Pro-Trp (MNXM744978; chebi:166350), C21H28N4O4, charge 0, SMILES CC(C)[C@H](N)C(=O)N1CCC[C@H]1C(=O)N[C@@H](CC1=CNC2=C1C=CC=C2)C(=O)O

The same reaction in each source database:
- BiGG: H+ [cytosol] + Valyl-Prolyl-Tryptophan [cytosol] = H+ [extracellular] + Valyl-Prolyl-Tryptophan [extracellular]
- VMH: h [extracellular] + Valyl-Prolyl-Tryptophan [extracellular] => h [cytosol] + Valyl-Prolyl-Tryptophan [cytosol]

Names: Transport of ValProTrp, Extracellular

Source identifiers: BiGG VALPROTRPt, VMH VALPROTRPt
MetaNetX MNXR163252
